AAE18, acyl-activating enzyme 18 (Arabidopsis thaliana)

Lipid-related gene in the LIPID MAPS Proteome Database (LMP010955). Gene ID 841977. UniProt Q84P17.

Synonyms: acyl-activating enzyme 18; F7A10.14; F7A10_14
Alternate names: acyl-activating enzyme 18
EC Number: 6.2.1.-
Summary: Encodes a protein with similarity to acyl activating enzymes. AAE18 is localized to the peroxisome where it may be involved in metabolism of auxin precursors to active auxins.
Disruption Phenotype: No visible phenotype under normal growth conditions, but plants are resistant to 2,4-DB. {ECO:0000269 PubMed:19043666}.
Function: May be involved in the peroxisomal activation of 2,4- dichlorophenoxybutyric acid (2,4-DB), a precursor of active auxins that inhibit root growth. {ECO:0000269 PubMed:19043666}.
Similarity: Belongs to the ATP-dependent AMP-binding enzyme family. {ECO:0000305}.
Subcellular Location: Peroxisome {ECO:0000269 PubMed:19043666}.
Tissue Specificity: Expressed in flowers. {ECO:0000269 PubMed:12805634}.
BioCyc pathways: acetate conversion to acetyl-CoA; ethanol degradation II; ethanol degradation IV
GO function: ligase activity (IEA)
GO process: auxin metabolic process (IMP); fatty acid metabolic process (IEA)
GO component: peroxisome (IDA)
Domains: AMP-binding, conserved site; AMP-dependent synthetase/ligase